Text mining of the figure suggests these Homo sapiens genes: MST1, LINC00941, HK2, PFKFB3, YAP1, LDHA, ENO1

Paper: PMC8413680
Pathway figure: LINC00941 promotes glycolysis in pancreatic cancer by modulating the Hippo pathway
